alpha-D-Fucoside
KEGG compound C02472

[Properties]
* Formula: C6H11O5R

[Cross-references]
* PubChem: 5487
* ChEBI: 27525
